Bepotastine H1 Antihistamine Smooth Muscle Relaxation Action Pathway (SMP0174919, PW176605)

Organism: Homo sapiens
Category: Metabolite Pathway / Drug Action

Proteins:
Protein kinase C alpha type (PRKCA, P17252); Myosin light chain kinase, smooth muscle (MYLK, Q15746); Histamine H1 receptor (HRH1, P35367); Voltage-dependent P/Q-type calcium channel subunit alpha-1A (CACNA1A, O00555); Voltage-dependent L-type calcium channel subunit beta-1 (CACNB1, Q02641); Voltage-dependent calcium channel subunit alpha-2/delta-2 (CACNA2D2, Q9NY47); Inositol 1,4,5-trisphosphate receptor type 1 (ITPR1, Q14643); Myosin light chain 3 (MYL3, P08590); Calmodulin-1 (CALM1, P0DP23); Phospholipase; Calmodulin; Kinase

Genes in the diagram:
GNAQ, PLCB1, PPP1CB

Compounds and other labels in the diagram:
Bepotastine; Calcium; diacylglycerol; Histamine; Inhibition; Inositol 1,4,5-trisphosphate; Magnesium; Manganese; Phosphatidylinositol 4,5-bisphosphate; Protein

Description:
Bepotastine is an ophthalmic H1 antagonist used to treat itchiness associated with allergic conjunctivitis. H1-antihistamines interfere with the agonist action of histamine at the H1 receptor and are administered to attenuate inflammatory process in order to treat conditions such as allergic rhinitis, allergic conjunctivitis, and urticaria. H1-antihistamines act on H1 receptors in T-cells to inhibit the immune response, in blood vessels to constrict dilated blood vessels, and in smooth muscles of lungs and intestines to relax those muscles. H1-antihistamines interfere with the agonist action of histamine at the H1 receptor and are administered to attenuate inflammatory process in order to treat conditions such as allergic rhinitis, allergic conjunctivitis, and urticaria. H1-antihistamines act on H1 receptors in T-cells to inhibit the immune response, in blood vessels to constrict dilated blood vessels, and in smooth muscles of lungs and intestines to relax those muscles. Allergies causes blood vessel dilation which causes swelling (edema) and fluid leakage. Bepotastine also inhibits the H1 histamine receptor on bronchiole smooth muscle myocytes. This normally activates the Gq signalling cascade which activates phospholipase C which catalyzes the production of Inositol 1,4,5-trisphosphate (IP3) and Diacylglycerol (DAG). Because of the inhibition, IP3 doesn't activate the release of calcium from the sarcoplasmic reticulum, and DAG doesn't activate the release of calcium into the cytosol of the endothelial cell. This causes a low concentration of calcium in the cytosol, and it, therefore, cannot bind to calmodulin.Calcium bound calmodulin is required for the activation of myosin light chain kinase. This prevents the phosphorylation of myosin light chain 3, causing an accumulation of myosin light chain 3. This causes muscle relaxation, opening up the bronchioles in the lungs, making breathing easier.

References:
PMID 29126136, PMID 17139284, PMID 17016423, PMID 6387510, PMID 6385987, PMID 7925473, PMID 12508121, PMID 3417683, PMID 3357795, PMID 2789520, PMID 11118617, PMID 10760467, PMID 9628581, PMID 10198165